Striatal regulation of cGMP signaling in direct and indirect pathway MSNs
PDE10A Inhibitors—Clinical Failure or Window Into Antipsychotic Drug Action?. Frank S. Menniti, et al. Front Neurosci. 2020;14:600178. PMC7855852, F2

Striatal regulation of cGMP signaling in direct and indirect pathway MSNs. The generation of NO from NOS+ interneurons is dependent upon both D1-like receptors and glutamate acting on AMPA receptors while the concentration of cGMP in MSN is regulated by phosphodiesterase activities including PDE10A. Not shown are the cholinergic interneurons which also play a role in this regulation.
